Reaction: CO2 + (indol-3-yl)acetate + NADP(+) + H2O = H(+) + indole-3-pyruvate + O2 + NADPH
Mass and charge balanced.

The same reaction in each source database:
- KEGG: Indolepyruvate + NADPH + H+ + Oxygen <=> Indole-3-acetate + NADP+ + H2O + CO2
- MetaCyc: (indol-3-yl)pyruvate + NADPH + dioxygen + H+ => (indol-3-yl)acetate + CO2 + NADP+ + H2O
- Rhea: indole-3-pyruvate + NADPH + O2 + H(+) = (indol-3-yl)acetate + CO2 + NADP(+) + H2O
- ModelSEED: NADPH + O2 + H+ + Indolepyruvate = H2O + NADP + CO2 + Indoleacetate

Names: indole-3-pyruvate,NADPH:oxygen oxidoreductase (1-hydroxylating, decarboxylating); indole-3-pyruvate monooxygenase; RXNDQC-2.c
EC numbers: 1.14.13.-; 1.14.13.168 (indole-3-pyruvate monooxygenase)
Source identifiers: KEGG R10181, MetaCyc RXNDQC-2, Rhea 34331, ModelSEED rxn28899
MetaNetX MNXR113547
